Polyamine salvage

Organism: Neospora caninum Liverpool
Source: Library of Apicomplexan Metabolic Pathways (LAMP)

A metabolic capability which is present in Plasmodium falciparum and absent in the Coccidians Toxoplasma gondii , Neospora caninum and Cryptosporidium species is the synthesis of polyamines such as spermine and spermidine. This has been incorporated with methionine metabolism in MPMP (methionine and polyamine metabolism). Although polyamine biosynthesis from arginine is absent in the Coccidians, it has been demonstrated that T. gondii can synthesise putrescine from host spermine in backward reactions. It was also shown that arginine from host can be metabolised to ornithine and carbamoyl phosphate [1]. Polyamine oxidase and spermidine N-acetyltransferase (SAT), spermine/spermidine N-acetyltransferase (SSAT) enzymes are present in T. gondii and N. caninum genomes. Other enzymes biochemically shown to be involved in arginine and spermine metabolism in T. gondii such as arginine deiminase and ornithine carbamoyltransferase are not yet identified in either genomes. Here the pathway of polyamine salvage is reconstructed to show the back conversion of putrescine from spermine salvaged from host. The arginine metabolism biochemically detected in T. gondii is not included for both T. gondii and N. caninum pathways as these enzymes are missing in both the genomes.
Sources of metabolites

Enzymes:
- N1-acetylpolyamine oxidase; EC Number: 1.5.3.13; Gene id: NCLIV_017570
- N1-acetylpolyamine oxidase; EC Number: 1.5.3.13; Gene id: NCLIV_052860
- Diamine N-acetyltransferase (spermidine/spermine N1-acetyltransferase); EC Number: 2.3.1.57; Gene id: NCLIV_018320
- substrate Spermine, from Host
